Organisms with evidence: Streptomyces viridochromogenes, Tetrahymena pyriformis, Streptomyces luridus, Kitasatospora phosalacinea, Mytilus edulis, Bacillus spizizenii ATCC 6633 = JCM 2499, Streptomyces rubellomurinus, Streptomyces wedmorensis, Bacteroides fragilis, Streptomyces fradiae
Source: MetaCyc
The source copy stores no step order; order and directions below are inferred from shared metabolites.

Reactions in order:
1. H+ + phosphoenolpyruvate <=> 3-phosphonopyruvate (EC 5.4.2.9)
   enzyme: phosphoenolpyruvate phosphomutase [Streptomyces viridochromogenes], encoded by ppm (Q5IW38)
   enzyme: phosphoenolpyruvate mutase [Tetrahymena pyriformis], encoded by ppm (P33182); cofactors: Mg2+; inhibited by hydrogencarbonate (noncompetitive), sulfite (noncompetitive), nitrate (noncompetitive), oxalate (competitive)
   enzyme: phosphoenolpyruvate phosphomutase [Streptomyces luridus], encoded by dhpE (D7PC17)
   enzyme: phosphoenolpyruvate phosphomutase [Kitasatospora phosalacinea], encoded by ppm (A0A0M3WNK3)
   enzyme: phosphoenolpyruvate mutase [Mytilus edulis], encoded by PEMT (P56839); cofactors: Mg2+, Co2+, Mn2+, Zn2+
   enzyme: phosphoenolpyruvate phosphomutase [Bacillus spizizenii ATCC 6633 = JCM 2499], encoded by rhiH (D4HRI5)
   enzyme: phosphoenolpyruvate mutase [Streptomyces rubellomurinus], encoded by frbD (VM95_23210)
   enzyme: phosphoenolpyruvate phosphomutase [Streptomyces wedmorensis], encoded by fom1 (P96074)
2. H+ + 3-phosphonopyruvate => phosphonoacetaldehyde + CO2 (EC 4.1.1.82)
   enzyme: phosphonopyruvate decarboxylase [Streptomyces luridus], encoded by dhpF (D7PC18)
   enzyme: phosphonopyruvate decarboxylase [Streptomyces viridochromogenes], encoded by ppd (SSQG_01038)
   enzyme: phosphonopyruvate decarboxylase [Streptomyces wedmorensis], encoded by fom2 (Q56190)
   enzyme: 3-phosphonopyruvate decarboxylase [Bacillus spizizenii ATCC 6633 = JCM 2499], encoded by rhiF (D4HRI3) + rhiE (D4HRI2)
   enzyme: phosphonopyruvate decarboxylase, gene not recorded
   enzyme: phosphonopyruvate decarboxylase [Kitasatospora phosalacinea], encoded by ppd (A0A0M3WNE9)
   enzyme: phosphonopyruvate decarboxylase [Bacteroides fragilis], encoded by aepY (A0A0K6BUV8)
3. phosphonoacetaldehyde + NADH + H+ <=> 2-hydroxyethylphosphonate + NAD+ (EC 1.1.1.309)
   enzyme: phosphonoacetaldehyde reductase, gene not recorded; cofactors: Fe2+
   enzyme: phophonoacetaldehyde reductase [Kitasatospora phosalacinea], encoded by phpC (A0A0M3N268)
   enzyme: phophonoacetaldehyde reductase [Streptomyces viridochromogenes], encoded by phpC (SSQG_01042); cofactors: Zn2+
   enzyme: phophonoacetaldehyde reductase [Streptomyces luridus], encoded by dhpG (D7PC19); cofactors: Fe2+
   enzyme: phosphonoacetaldehyde reductase [Streptomyces fradiae], encoded by fomC
4. 2-hydroxyethylphosphonate + 2-oxoglutarate + oxygen => 1,2-dihydroxyethylphosphonate + succinate + CO2 (EC 1.14.11.-)
   enzyme: 2-hydroxyethylphosphonate 1-hydroxylase [Streptomyces luridus], encoded by dhpA (D7PC13)
5. 1,2-dihydroxyethylphosphonate + ATP => H+ + 1-hydroxy-2-phosphorylethylphosphonate + ADP (EC 2.7.1.-)
   enzyme: 1,2-dihydroxyethylphosphonate kinase [Streptomyces luridus], encoded by dhpB (D7PC14)
6. 1-hydroxy-2-phosphorylethylphosphonate + NAD+ => 1-oxo-2-phosphorylethylphosphonate + NADH + 2 H+ (EC 1.1.1.-)
   enzyme: 1-hydroxy-2-phosphorylethylphosphonate dehydrogenase [Streptomyces luridus], encoded by dhpC (D7PC15)
7. 1-oxo-2-phosphorylethylphosphonate + L-glutamate <=> 1-amino-2-phosphorylethylphosphonate + 2-oxoglutarate (EC 2.6.1.-)
   enzyme: 1-oxo-2-phosphorylethylphosphonate transaminase [Streptomyces luridus], encoded by dhpD (D7PC16)
8. 1-amino-2-phosphorylethylphosphonate + H2O + H+ => hydrogen acetylphosphonate + phosphate + ammonium
   enzyme: hydrogen acetylphosphonate synthase [Streptomyces luridus], encoded by dhpH (D7PC20)
9. hydrogen acetylphosphonate + L-alanine => [(S)-1-aminoethyl]phosphonate + pyruvate + H+
   enzyme: hydrogen acetylphosphonate transaminase [Streptomyces luridus], encoded by dhpD (D7PC16)
10. [(S)-1-aminoethyl]phosphonate + an L-leucyl-[tRNALeu] => hydrogen (1S)-1-[(2S)-2-amino-4-methylpentanamido]ethylphosphonate + a tRNALeu (EC 2.3.2.-)
   enzyme: 1-aminoethyl]phosphonate leucinyltransferase [Streptomyces luridus], encoded by dhpH (D7PC20)
11. S-adenosyl-L-methionine + hydrogen (1S)-1-[(2S)-2-amino-4-methylpentanamido]ethylphosphonate => S-adenosyl-L-homocysteine + (1S)-1-[(2S)-2-amino-4-methylpentanamido]ethyl(methoxy)phosphinate (EC 2.1.1.M5)
   enzyme: hydrogen (1S)-1-[(2S)-2-amino-4-methylpentanamido]ethylphosphonate O-methyltransferase [Streptomyces luridus], encoded by dhpI (D7PC21)
12. (1S)-1-[(2S)-2-amino-4-methylpentanamido]ethyl(methoxy)phosphinate + 2-oxoglutarate + oxygen => 1-[(2S)-2-amino-4-methylpentanamido]ethenyl(methoxy)phosphinate + succinate + CO2 + H2O (EC 1.14.19.-)
   enzyme: (1S)-1-[(2S)-2-amino-4-methylpentanamido]ethyl(methoxy)phosphinate desaturase [Streptomyces luridus], encoded by dhpJ (D7PC22)
13. 1-[(2S)-2-amino-4-methylpentanamido]ethenyl(methoxy)phosphinate + a glycyl-[tRNAGly] => dehydrophos + a tRNAGly + 2 H+ (EC 2.3.2.-)
   enzyme: [1-(2-amino-4-methylpentanamido)ethenyl]phosphonate glycyltransferase [Streptomyces luridus], encoded by dhpK (D7PC23)

Genes (23): ppm, dhpE, PEMT, rhiH, frbD, fom1, dhpF, ppd, fom2, rhiF, rhiE, aepY, phpC, dhpG, fomC, dhpA, dhpB, dhpC, dhpD, dhpH, dhpI, dhpJ, dhpK

The pathway described above is: dehydrophos biosynthesis

Identifier: PWY-6682
Pathway class: Antibiotic Biosynthesis
Expected taxonomic range: Streptomyces
